Target: CCL4
Organism: Homo sapiens
Identifier: P13236
Protein name: C-C motif chemokine 4

Regulation collected from pathway and interaction resources:
Signalling regulators without a cited paper, each inhibits CCL4: CCL4L1 [Wang]
Signalling regulators without a cited paper, each activates CCL4: FOS, JUN, NFKB1, PPARA, RELA [Wang]; MAPK9 [Cui2007, Wang]
NFKB1 complex induces transcription of CCL4 [CytReg, ExTRI, GEREDB, TRRUST; PMID 11342414, 14746807, 18270204, 20952681, 22030901, 27737814]
NFKB1+NFKB2 complex induces transcription of CCL4 [CytReg, ExTRI, GEREDB, TRRUST; PMID 11342414, 14746807, 18270204, 20952681, 22030901, 27737814]
NFKB1+REL complex induces transcription of CCL4 [CytReg, ExTRI, GEREDB, TRRUST; PMID 11342414, 14746807, 18270204, 20952681, 22030901, 27737814]
NFKB1+RELA complex induces transcription of CCL4 [CytReg, ExTRI, GEREDB, TRRUST; PMID 11342414, 14746807, 18270204, 20952681, 22030901, 27737814]
NFKB1+RELB complex induces transcription of CCL4 [CytReg, ExTRI, GEREDB, TRRUST; PMID 11342414, 14746807, 18270204, 20952681, 22030901, 27737814]
NFKB2 complex induces transcription of CCL4 [CytReg, ExTRI, GEREDB, TRRUST; PMID 11342414, 14746807, 18270204, 20952681, 22030901, 27737814]
NFKB2+REL complex induces transcription of CCL4 [CytReg, ExTRI, GEREDB, TRRUST; PMID 11342414, 14746807, 18270204, 20952681, 22030901, 27737814]
NFKB2+RELA complex induces transcription of CCL4 [CytReg, ExTRI, GEREDB, TRRUST; PMID 11342414, 14746807, 18270204, 20952681, 22030901, 27737814]
NFKB2+RELB complex induces transcription of CCL4 [CytReg, ExTRI, GEREDB, TRRUST; PMID 11342414, 14746807, 18270204, 20952681, 22030901, 27737814]
REL complex induces transcription of CCL4 [CytReg, ExTRI, GEREDB, TRRUST; PMID 11342414, 14746807, 18270204, 20952681, 22030901, 27737814]
RELA complex induces transcription of CCL4 [CytReg, ExTRI, GEREDB, TRRUST; PMID 11342414, 14746807, 18270204, 20952681, 22030901, 27737814]
RELA+RELB complex induces transcription of CCL4 [CytReg, ExTRI, GEREDB, TRRUST; PMID 11342414, 14746807, 18270204, 20952681, 22030901, 27737814]
RELB complex induces transcription of CCL4 [CytReg, ExTRI, GEREDB, TRRUST; PMID 11342414, 14746807, 18270204, 20952681, 22030901, 27737814]
REL+RELA complex induces transcription of CCL4 [CytReg, ExTRI, GEREDB, TRRUST; PMID 11342414, 14746807, 18270204, 20952681, 22030901, 27737814]
REL+RELB complex induces transcription of CCL4 [CytReg, ExTRI, GEREDB, TRRUST; PMID 11342414, 14746807, 18270204, 20952681, 22030901, 27737814]
CEBPB (CCAAT/enhancer-binding protein beta) represses transcription of CCL4 [CytReg, ENCODE-distal; PMID 19109189, 20702408, 24038085]
CREB1 (Cyclic AMP-responsive element-binding protein 1) represses transcription of CCL4 [CytReg, ExTRI, NTNU.Curated; PMID 16443828, 18789903, 24038085]
FOSB+JUN complex induces transcription of CCL4 [CytReg, ExTRI, TFactS; PMID 18789903, 19299558, 20952681]
FOSB+JUNB complex induces transcription of CCL4 [CytReg, ExTRI, TFactS; PMID 18789903, 19299558, 20952681]
FOSB+JUND complex induces transcription of CCL4 [CytReg, ExTRI, TFactS; PMID 18789903, 19299558, 20952681]
FOSL1+JUN complex induces transcription of CCL4 [CytReg, ExTRI, TFactS; PMID 18789903, 19299558, 20952681]
FOSL1+JUNB complex induces transcription of CCL4 [CytReg, ExTRI, TFactS; PMID 18789903, 19299558, 20952681]
FOSL1+JUND complex induces transcription of CCL4 [CytReg, ExTRI, TFactS; PMID 18789903, 19299558, 20952681]
FOSL2+JUN complex induces transcription of CCL4 [CytReg, ExTRI, TFactS; PMID 18789903, 19299558, 20952681]
FOSL2+JUNB complex induces transcription of CCL4 [CytReg, ExTRI, TFactS; PMID 18789903, 19299558, 20952681]
FOSL2+JUND complex induces transcription of CCL4 [CytReg, ExTRI, TFactS; PMID 18789903, 19299558, 20952681]
FOS+JUN complex induces transcription of CCL4 [CytReg, ExTRI, TFactS; PMID 18789903, 19299558, 20952681]
FOS+JUNB complex induces transcription of CCL4 [CytReg, ExTRI, TFactS; PMID 18789903, 19299558, 20952681]
FOS+JUND complex induces transcription of CCL4 [CytReg, ExTRI, TFactS; PMID 18789903, 19299558, 20952681]
JUN complex induces transcription of CCL4 [CytReg, ExTRI, TFactS; PMID 18789903, 19299558, 20952681]
JUNB complex induces transcription of CCL4 [CytReg, ExTRI, TFactS; PMID 18789903, 19299558, 20952681]
JUNB+JUND complex induces transcription of CCL4 [CytReg, ExTRI, TFactS; PMID 18789903, 19299558, 20952681]
JUND complex induces transcription of CCL4 [CytReg, ExTRI, TFactS; PMID 18789903, 19299558, 20952681]
JUN+JUNB complex induces transcription of CCL4 [CytReg, ExTRI, TFactS; PMID 18789903, 19299558, 20952681]
JUN+JUND complex induces transcription of CCL4 [CytReg, ExTRI, TFactS; PMID 18789903, 19299558, 20952681]
RELA (Transcription factor p65) induces transcription of CCL4 [CytReg, KEGG, TRRUST, DoRothEA confidence A; PMID 11342414, 22030901, 27737814]
ATF3 (Cyclic AMP-dependent transcription factor ATF-3) represses transcription of CCL4 [CytReg, ExTRI; PMID 16982098, 24607962]
JUN (Transcription factor Jun) induces transcription of CCL4 [CytReg, ExTRI, KEGG, TFactS, TRRD, DoRothEA confidence A; PMID 18789903, 19299558]
NFKB1 (Nuclear factor NF-kappa-B p105 subunit) induces transcription of CCL4 [GEREDB, KEGG, RegNetwork, TRED, TRRUST, DoRothEA confidence A; PMID 11342414, 18270204]
BCL6 (B-cell lymphoma 6 protein) represses transcription of CCL4 [CytReg; PMID 21106671]
CREM (cAMP-responsive element modulator) inhibits (majority of sources) or activates CCL4 [CytReg, ExTRI, TRRUST, DoRothEA confidence D; PMID 16443828]
FOXP3 (Forkhead box protein P3) regulates transcription of CCL4 [HTRIdb; PMID 20554955]
MEIS1 (Homeobox protein Meis1) represses transcription of CCL4 [CytReg; PMID 18375036]
TBX21 (T-box transcription factor TBX21) induces transcription of CCL4 [CytReg; PMID 16473879]
YY1 (Transcriptional repressor protein YY1) induces transcription of CCL4 [CytReg, Pavlidis2021; PMID 26786659]
Transcription factors without a cited paper, each regulates transcription of CCL4: FOS [ARACNe-GTEx, KEGG, DoRothEA confidence D]
hsa-miR-195-5p targets the mRNA of CCL4 [miRTarBase; PMID 20952681]
Binding partners, no direction known: CCL4 [HINT, HPRD, IntAct, Lit-BM-17; PMID 20959807, 8134838]; SLC30A2 [HuRI, IntAct; PMID 25416956, 31515488, 32296183]

Intercellular roles and location: extracellular, intracellular, ligand, secreted
NetPath pathways: B cell receptor (BCR)